Ortholog: beta-pinacene synthase
KEGG ortholog K23174
Symbol: PCS
EC: 4.2.3.200

Functional classification
- KEGG Orthology (KO) > Not Included in Pathway or Brite > Unclassified: metabolism > Enzymes with EC numbers
- Enzymes > 4. Lyases > 4.2  Carbon-oxygen lyases > 4.2.3  Acting on phosphates > 4.2.3.200  beta-pinacene synthase

References
- Rinkel J et al. Mechanisms of the Diterpene Cyclases beta-Pinacene Synthase from Dictyostelium discoideum and Hydropyrene Synthase from Streptomyces clavuligerus. Chemistry 23:10501-10505 (2017) doi:10.1002/chem.201702704
